Pathway figure: Major flowering pathway genes of Arabidopsis thaliana
Paper: Genetic Architecture of Flowering Phenology in Cereals and Opportunities for Crop Improvement. Camilla B. Hill, et al. Front Plant Sci. 2016;7:1906. PMC5165254, F1
Text mining of the figure suggests these Homo sapiens genes: GNAI3, GNAT2, GNAI1, GNAT3, GNAO1, GNAT1, GNAZ, FOSL2, YWHAQ, CLOCK, GNAI2, TRNT1, JUN, FOS, FOSB, FOSL1, UBXN11, TNFSF14, LIF, JUNB, JUND

Caption: Major flowering pathway genes of Arabidopsis thaliana. Positive and negative regulatory connections are indicated by arrows and lines with T-ends, respectively. White and black arrows or T-ends indicate regulatory connections occurring primarily under long days and short days, respectively. Gene name abbreviations are explained in Supplementary Table .
